Model depicting a novel mechanism by which cetuximab induces autophagy
The EGFR antibody cetuximab induces autophagy in cancer cells by downregulating HIF-1α and Bcl-2 and activating the beclin-1/hVps34 complex. Xinqun Li, et al. Cancer Res. ;70(14):5942-5952. PMC2933174, Figure 6

A model depicting a novel mechanism by which cetuximab induces autophagy. Activation of EGFR/class I PI3K/Akt/mTOR signaling pathway by EGF suppresses autophagy whereas inhibition of the pathway by cetuximab induces autophagy. Cetuximab downregulates HIF-1α, and subsequently decreases Bcl-2, which releases beclin 1 from its association with Bcl-2 to form complex with class III PI3K/hVps34 (directed with a dashed line); the latter complex thereby promotes autophagy. The arrow lines indicate the direction of pathways. The ⊥ symbolizes an inhibitory function by an agent or a molecule. The question mark implies additional mechanisms not explored in current study, by which HIF-1α may suppress autophagy.

Automatic matches of the figure's words to Homo sapiens gene names (unchecked): EGF, MTOR, BCL2
